Pathway figure: Examination of Association of Genes in the Serotonin System to Autism
Paper: Examination of Association of Genes in the Serotonin System to Autism. B.M. Anderson, et al. Neurogenetics. ;10(3):209-216. PMC2753863, F1
Automatic matches of the figure's words to Homo sapiens gene names (unchecked): TPH1, TPH2, DDC, AANAT

Caption: Representation of the serotonin pathway with the metabolic genes indicated. The other genes genotyped in this study are YWHAZ TPH’s activation protein. MTNR1A and MTNR1B, melatonergic receptors. HTR3A and HTR2A , serotonergic receptors, SLC7A5 tryptophan transporter, and SLC6A4 serotonin transporter.
